Pathway figure: Manipulation of Ion Types via Gas-Phase Ion/Ion Chemistry for the Structural Characterization of the Glycan Moiety on Gangliosides
Paper: Manipulation of Ion Types via Gas-Phase Ion/Ion Chemistry for the Structural Characterization of the Glycan Moiety on Gangliosides. Hsi-Chun Chao, et al. Anal Chem. ;93(47):15752-15760. PMC9648625, F1

Caption: Structures of gangliosides. The map is drawn based on the de novo metabolic pathway of gangliosides and limited to the species that are discussed in the current work (GM3, GM1, GD1a/b, and GT1a/b/c). Other profiled gangliosides are the species that we profiled and identified in the biological samples.
